Pathway figure: Mechanistic basis of V-ATPase dependent signaling
Paper: The curious case of vacuolar ATPase: regulation of signaling pathways. Sahithi Pamarthy, et al. Mol Cancer. 2018;17:41. PMC5815226, F2

Caption: The mechanistic basis of V-ATPase dependent signaling. V-ATPase (orange) acidifies intracellular vesicles thereby regulating Notch signaling and other pathways like Wnt and TGF-β, which depend on endolysosomal system for sustenance. In Notch Signaling, the Notch receptor (dark pink) is cleaved in Golgi and translocated to the plasma membrane where further cleavage of the receptor occurs in response to Notch ligand (light pink) binding. Cleaved Notch intracellular domain is translocated to nucleus activating Notch target genes. TGF-β (dark green) protein is glycosylated in the Golgi to form mature TGF-β and secreted into the extracellular space. TGF-β bound to its receptor (TGF-βR) (bright green) results in endocytosis and phosphorylation of Smad2 (olive green), which in turn activates TGF-β target genes. During canonical Wnt signaling, the binding of ligands to the Wnt receptor complex (bright yellow) inhibits the phosphorylation of β-catenin (dark yellow) by GSK-3β and directs the translocation of β-catenin into the nucleus where it activates the transcription of target genes Cyclin D1 and oncogene c-Myc. V-ATPase-mediated acidification can affect signaling in the following ways: a Maturation of signaling molecules Notch receptor and TGF-β by furin glycosylation in the golgi vesicles. b Cleavage and activation of pathway mediators by acid-dependent enzyme like matrix metallo proteinases (MMPs) and γ-secretase. c Maintenance of basal signaling by recycling endocytosis of both ligand and receptor. d Degradation of signaling molecules in lysosomes
